# 1,2-Dihydroxyfluorene
KEGG compound C07724

Properties
  Formula: C13H10O2
  Exact mass: 198.0681
  Mol weight: 198.22

Reactions
  1,2-Dihydroxyfluorene + Oxygen <=> 2-Hydroxy-4-(2-oxo-1,3-dihydro-2H-inden-1-ylidene)but-2-enoic acid (R05412, EC 1.13.11.-)
  Fluorene + Oxygen + 2 H+ <=> 1,2-Dihydroxyfluorene (R05542)

Pathways
  Polycyclic aromatic hydrocarbon degradation (map00624)
  Microbial metabolism in diverse environments (map01120)

Cross-references
  CAS: 42523-11-5
  PubChem: 9926
  NIKKAJI: J2.373.999B
